# D-glucitol:NADP+ 1-oxidoreductase
KEGG reaction R01787

## Equation
D-Sorbitol + NADP+ <=> alpha-D-Glucose + NADPH + H+

## Compounds
NADPH (C00005, C21H30N7O17P3)
NADP+ (C00006, C21H29N7O17P3)
H+ (C00080, H)
alpha-D-Glucose (C00267, C6H12O6)
D-Sorbitol (C00794, C6H14O6)

## Substrate-product pairs
NADPH / NADP+ (RC00001)
alpha-D-Glucose / D-Sorbitol (RC00108)

## Pathways
Fructose and mannose metabolism (map00051)
Metabolic pathways (map01100)

## Enzymes
aldose reductase (EC 1.1.1.21)

## Orthologs
aldehyde reductase (AKR1B, K00011): human AKR1B1, AKR1B15, AKR1B10

## Cross-references
RHEA: 59927
